Gentiodelphin
KEGG compound C08641

Properties:
* Formula: C51H53O28
* Exact mass: 1113.2723
* Mol weight: 1113.9497

Reactions:
* Albireodelphin <=> Gentiodelphin (R07924, EC 2.3.1.-)
* Delphinidin 3,5,3'-triglucoside <=> Gentiodelphin (R07925)

Pathways:
* Anthocyanin biosynthesis (map00942)
* Biosynthesis of secondary metabolites (map01110)

Classification:
* Lipids > PK  Polyketides > PK12 Flavonoids > PK1201 Anthocyanidins
* Phytochemical compounds > Flavonoids > Flavonoids > Anthocyanidins and anthocyanins
* Glycosides > O-glycosides > Anthocyanin glycosides > Glycosylated delphinidin

Cross-references:
* CAS: 84331-34-0
* PubChem: 10834
* ChEBI: 5319
* LIPIDMAPS: LMPK12010277
* KNApSAcK: C00002379
* 3DMET: B02294
* NIKKAJI: J660.004B
